One subsystem of Koduru2022 - Leuconostoc mesenteroides subsp. mesenteroides ATCC 8293 (BioModels MODEL2311240001), a genome-scale metabolic model of Leuconostoc mesenteroides subsp. mesenteroides ATCC 8293: 25 reactions and 22 genes.

1. Glucokinase, EC 2.7.1.2
   Beta-D-Glucose + Adenosine triphosphate -> Adenosine diphosphate + beta-D-glucose 6-phosphate + Proton  (cytoplasm)
   Genes: LEUM_RS03295 Closed in the default model.

2. Glucose 6 phosphate isomerase, EC 5.3.1.9
   D-Glucose 6-phosphate <-> beta-D-glucose 6-phosphate  (cytoplasm)
   Genes: LEUM_RS01720

3. Glucose-6-phosphate isomerase, EC 5.3.1.9
   beta-D-glucose 6-phosphate -> D-Fructose 6-phosphate  (cytoplasm)
   Genes: LEUM_RS01720 Closed in the default model.

4. glucose-6-phosphate isomerase, EC 5.3.1.9
   D-Glucose 6-phosphate <-> D-Fructose 6-phosphate  (cytoplasm)
   Genes: LEUM_RS01720

5. ADP D fructose 6 phosphate 1 phosphotransferase, EC 2.7.1.146
   Adenosine diphosphate + D-Fructose 6-phosphate <-> Adenosine monophosphate + D-Fructose 1,6-bisphosphate + Proton  (cytoplasm)
   Genes: rbsK

6. fructose-bisphosphatase, EC 3.1.3.11
   D-Fructose 1,6-bisphosphate + Water -> D-Fructose 6-phosphate + Phosphate  (cytoplasm)
   Genes: LEUM_RS06550

7. fructose-bisphosphate aldolase, EC 4.1.2.13
   D-Fructose 1,6-bisphosphate <-> Dihydroxyacetone phosphate + D-glyceraldehyde 3-phosphate  (cytoplasm)
   Genes: LEUM_RS09695

8. triose-phosphate isomerase, EC 5.3.1.1
   Dihydroxyacetone phosphate <-> D-glyceraldehyde 3-phosphate  (cytoplasm)
   Genes: tpiA

9. glyceraldehyde-3-phosphate dehydrogenase, EC 1.2.1.12
   D-glyceraldehyde 3-phosphate + Nicotinamide adenine dinucleotide + Phosphate <-> 3-Phospho-D-glyceroyl phosphate + Proton + Nicotinamide adenine dinucleotide - reduced  (cytoplasm)
   Genes: gap

10. phosphoglycerate kinase, EC 2.7.2.3
   3-Phospho-D-glycerate + Adenosine triphosphate <-> 3-Phospho-D-glyceroyl phosphate + Adenosine diphosphate  (cytoplasm)
   Genes: LEUM_RS09350

11. b-phosphoglucomutase, EC 5.4.2.6
   beta-D-glucose 6-phosphate <-> beta-D-Glucose 1-phosphate  (cytoplasm)
   Genes: pgmB

12. ATP:D-fructose 6-phosphotransferase, EC 2.7.1.56
   Adenosine triphosphate + D-Fructose -> Adenosine diphosphate + D-Fructose 6-phosphate + Proton  (cytoplasm)
   Genes: LEUM_RS01400 Closed in the default model.

13. 6-phospho-beta-glucosidase, EC 3.2.1.86
   Water + cellobiose6p -> D-Glucose 6-phosphate + D-Glucose  (cytoplasm)
   Genes: LEUM_RS04520 or LEUM_RS04395 or LEUM_RS04595

14. phosphoglucomutase, EC 5.4.2.2
   D-Glucose 1-phosphate <-> D-Glucose 6-phosphate  (cytoplasm)
   Genes: LEUM_RS02960 or pgmB

15. enolase, EC 4.2.1.11
   D-Glycerate 2-phosphate <-> Water + Phosphoenolpyruvate  (cytoplasm)
   Genes: eno

16. pyruvate kinase, EC 2.7.1.40
   Adenosine diphosphate + Proton + Phosphoenolpyruvate -> Adenosine triphosphate + Pyruvate  (cytoplasm)
   Genes: pyk

17. pyruvate kinase, EC 2.7.1.40
   Proton + Phosphoenolpyruvate + Uridine diphosphate -> Pyruvate + Uridine triphosphate  (cytoplasm)
   Genes: pyk

18. pyruvate kinase, EC 2.7.1.40
   Guanosine diphosphate + Proton + Phosphoenolpyruvate -> Guanosine triphosphate + Pyruvate  (cytoplasm)
   Genes: pyk

19. pyruvate kinase, EC 2.7.1.40
   Cytidine diphosphate + Proton + Phosphoenolpyruvate -> Cytidine triphosphate + Pyruvate  (cytoplasm)
   Genes: pyk

20. pyruvate kinase, EC 2.7.1.40
   Proton + Inosine diphosphate + Phosphoenolpyruvate -> Inosine triphosphate + Pyruvate  (cytoplasm)
   Genes: pyk

21. dATP:pyruvate O2-phosphotransferase, EC 2.7.1.40
   Deoxy adenosine diphosphate + Proton + Phosphoenolpyruvate -> Deoxy adenosine triphosphate + Pyruvate  (cytoplasm)
   Genes: pyk

22. dATP:pyruvate O2-phosphotransferase, EC 2.7.1.40
   Deoxy guanosine diphosphate + Proton + Phosphoenolpyruvate -> Deoxy guanosine triphosphate + Pyruvate  (cytoplasm)
   Genes: pyk

23. phosphoglycerate mutase, EC 5.4.2.1
   D-Glycerate 2-phosphate <-> 3-Phospho-D-glycerate  (cytoplasm)
   Genes: LEUM_RS01210 or LEUM_RS01855 or LEUM_RS03390 or LEUM_RS03815 or LEUM_RS07810 or gpmA

24. hexokinase (mannose:ATP)
   Adenosine triphosphate + D-Mannose -> Adenosine diphosphate + D-Mannose 6-phosphate  (cytoplasm)
   Genes: LEUM_RS03295

25. (R)-acetoin diffusion
   (R)-Acetoin [cytoplasm] <-> actn-R [extracellular]
   Genes: LEUM_RS03295

Subsystem: Glycolysis / Gluconeogenesis